cis-2-Chlorodienelactone (cpd02864) in ModelSEED biochemistry

formula C6H2ClO4, charge -1, mass 173.0; SMILES O=C([O-])/C=C1/C=C(Cl)C(=O)O1; InChIKey ADSGHWJRPOXXTD-IHWYPQMZSA-M

Synonyms: (2Z)-(4-chloro-5-oxofuran-2(5H)-ylidene)acetate; 2-chloro-cis-dienelactone; cis-2-Chloro-4-carboxymethylenebut-2-en-1,4-olide; cis-2-chloro-4-carboxymethylenebut-2-en-1,4-olide; cis-4-Carboxymethylene-2-chlorobut-2-en-4-olide; trans-2-chloro-4-carboxylatomethylenebut-2-en-1,4-olide; trans-2-chloro-4-carboxylatomethylenebut-2-en-1,4-olide anion

KEGG C04706; MetaCyc CIS-2-CHLORO-4-CARBOXYMETHYLENEBUT-2-EN-; ChEBI 57891

Formed in:
- H+ + 2-Chloromaleylacetate => H2O + cis-2-Chlorodienelactone (rxn03801, EC 3.1.1.45)
- 3,5-Dichloro-2,5-dihydro-2-oxofuran-5-acetate <=> H+ + Cl- + cis-2-Chlorodienelactone (rxn40001)
Consumed in:
- cis-2-Chlorodienelactone <=> trans-2-Chlorodienelactone (rxn03142, EC 5.2.1.10)
- H2O + cis-2-Chlorodienelactone => ADP + 2-Chloromaleylacetate (rxn31706, EC 3.1.1.45)